A drug

Properties:
- Formula: SO4. 5H2O. Cu
- Exact mass: 248.9342
- Mol weight: 249.69

Efficacy:
- Antidote (to phosphorus), Supplement (copper)

Name of this drug: Cupric sulfate (USP)
KEGG drug D03613
Also called: Cupric sulfate pentahydrate

Classification:
- Risk category of Japanese OTC drugs > Second-class OTC drugs > Inorganic and organic chemicals > Cupric sulfate

Comment:
- Component of Elemenmic (TN)
- Product (mixture): D04956<JP>

Cross-references:
- CAS: 7758-99-8
- PubChem: 17397720
- LigandBox: D03613
- NIKKAJI: J203.667C
